One subsystem of OptFlux repository model iCyn731, a genome-scale metabolic model of an organism that the file does not name: 2 reactions and 1 gene.
The model file names no subsystems; reactions are grouped by the subsystem or pathway that their identifiers have in BiGG, VMH, KEGG or MetaCyc, so a group may be only a fragment of its pathway.

- NAD + (2-Naphthyl)methanol <=> NADH + H+ + 2-Naphthaldehyde in the cytosol. alcohol:NAD+ oxidoreductase (EC 1.1.1.1), encoded by Cyan7425_4050.
- NAD + 1-Naphthalenemethanol <=> NADH + H+ + 1-Naphthaldehyde in the cytosol. alcohol:NAD+ oxidoreductase (EC 1.1.1.1), encoded by Cyan7425_4050.

Subsystem: Naphthalene degradation